9 reactions in ModelSEED biochemistry, ordered through shared intermediates.

1. H2O + 2 ATP + L-Glutamine + H2CO3 <=> 2 ADP + Phosphate + L-Glutamate + 2 H+ + Carbamoylphosphate
  hydrogen-carbonate:L-glutamine amido-ligase (ADP-forming, carbamate-phosphorylating), rxn00414; EC 6.3.5.5; dG'0 -4.0 +/- 2.0 kcal/mol (dGPredictor)
2. Acetyl-CoA + L-Glutamate <=> CoA + H+ + N-Acetyl-L-glutamate
  acetyl-CoA:L-glutamate N-acetyltransferase, rxn00192; EC 2.3.1.1; dG'0 -7.5 +/- 1.7 kcal/mol (dGPredictor)
3. ATP + N-Acetyl-L-glutamate <=> ADP + n-acetylglutamyl-phosphate
  ATP:N-acetyl-L-glutamate 5-phosphotransferase, rxn01917; EC 2.7.2.8; dG'0 7.6 +/- 0.8 kcal/mol (eQuilibrator)
4. NADP + Phosphate + 2-Acetamido-5-oxopentanoate <=> NADPH + H+ + n-acetylglutamyl-phosphate
  N-acetyl-L-glutamate-5-semialdehyde:NADP+ 5-oxidoreductase (phosphrylating), rxn02465; EC 1.2.1.38; dG'0 2.7 +/- 0.4 kcal/mol (eQuilibrator)
5. H2O + N-Acetylornithine <=> Acetate + Ornithine
  N2-Acetyl-L-ornithine amidohydrolase, rxn00469; EC 3.5.1.14, 3.5.1.16
6. Ornithine + Carbamoylphosphate <=> Phosphate + H+ + Citrulline
  Carbamoyl-phosphate:L-ornithine carbamoyltransferase, rxn01019; EC 2.1.3.3; dG'0 -7.1 +/- 0.0 kcal/mol (openTECR)
7. ATP + L-Aspartate + Citrulline <=> PPi + AMP + H+ + L-Argininosuccinate
  L-Citrulline:L-aspartate ligase (AMP-forming), rxn01434; EC 6.3.4.5; dG'0 -1.4 +/- 1.8 kcal/mol (openTECR)
8. L-Argininosuccinate <=> L-Arginine + Fumarate
  2-(Nomega-L-arginino)succinate arginine-lyase (fumarate-forming), rxn00802; EC 4.3.2.1; dG'0 2.8 +/- 0.0 kcal/mol (openTECR)
9. 2-Oxoglutarate + N-Acetylornithine <=> L-Glutamate + 2-Acetamido-5-oxopentanoate
  N2-Acetyl-L-ornithine:2-oxoglutarate aminotransferase, rxn01637; EC 2.6.1.11

These steps belong to the MetaCyc pathway L-arginine biosynthesis I (via L-ornithine).
Classes: L-arginine Biosynthesis; Amine and Polyamine Biosynthesis; Proteinogenic Amino Acid Biosynthesis; Amino Acid Biosynthesis
Contained in: superpathway of arginine and polyamine biosynthesis
Contains: L-ornithine biosynthesis I